Annexin A13 (gene ANXA13, UniProt P27216, HMDBP07451, locus 8q24.13); also called Annexin XIII, Annexin-13, ISA, Intestine-specific annexin

Organism: Homo sapiens
Location: Cell membrane
General function: Involved in calcium ion binding
Domains: Annexin (PF00191)

Associated metabolites
Calcium

Gene Ontology
Function: ion binding; cation binding; metal ion binding; binding; calcium ion binding; lipid binding; phospholipid binding; calcium-dependent phospholipid binding

References
PMID 16421571, PMID 1530946, PMID 11961095